xylan degradation locus of Flavobacterium johnsoniae (PUL0474)
============================================================

Experimentally studied polysaccharide utilization locus (dbCAN-PUL).
Substrate: xylan
Direction: degradation
Organism: Flavobacterium johnsoniae
Genome: NC_009441.1 , 1804386-1822482
Loci: Fjoh_1559-Fjoh_1567
Evidence: growth assay
PMID: 19717629
CAZyme families: GH3,GH30_1,GH30_3
Paper: Novel features of the polysaccharide-digesting gliding bacterium Flavobacterium johnsoniae as revealed by genome sequence analysis. 19717629, Appl Environ Microbiol. 2009 Nov;75(21):6864-75. doi: 10.1128/AEM.01495-09. Epub 2009 Aug 28.

The 6.10-Mb genome sequence of the aerobic chitin-digesting gliding bacterium Flavobacterium johnsoniae (phylum Bacteroidetes) is presented. F. johnsoniae is a model organism for studies of bacteroidete gliding motility, gene regulation, and biochemistry. The mechanism of F. johnsoniae gliding is novel, and genome analysis confirms that it does not involve well-studied motility organelles, such as flagella or type IV pili. The motility machinery is composed of Gld proteins in the cell envelope that are thought to comprise the "motor" and SprB, which is thought to function as a cell surface adhesin that is propelled by the motor. Analysis of the genome identified genes related to sprB that may encode alternative adhesins used for movement over different surfaces. Comparative genome analysis revealed that some of the gld and spr genes are found in nongliding bacteroidetes and may encode components of a novel protein secretion system. F. johnsoniae digests proteins, and 125 predicted peptidases were identified. F. johnsoniae also digests numerous polysaccharides, and 138 glycoside hydrolases, 9 polysaccharide lyases, and 17 carbohydrate esterases were predicted. The unexpected ability of F. johnsoniae to digest hemicelluloses, such as xylans, mannans, and xyloglucans, was predicted based on the genome analysis and confirmed experimentally. Numerous predicted cell surface proteins related to Bacteroides thetaiotaomicron SusC and SusD, which are likely involved in binding of oligosaccharides and transport across the outer membrane, were also identified. Genes required for synthesis of the novel outer membrane flexirubin pigments were identified by a combination of genome analysis and genetic experiments. Genes predicted to encode components of a multienzyme nonribosomal peptide synthetase were identified, as were novel aspects of gene regulation. The availability of techniques for genetic manipulation allows rapid exploration of the features identified for the polysaccharide-digesting gliding bacteroidete F. johnsoniae.

Genes in order:

FJOH_RS08085, 1-2880 (-): transcription factor, GerE
FJOH_RS08090, 3225-6374 (+): transporter, TC 1.B.14.6.1
FJOH_RS08095, 6393-7928 (+): transporter, TC 8.A.46.1.5
FJOH_RS08100, 8150-9613 (+): CAZyme, GH30_1
FJOH_RS08105, 9648-11111 (+): CAZyme, GH30_1
FJOH_RS08110, 11145-13412 (+): CAZyme, GH3
FJOH_RS08115, 13589-14428 (+): endonuclease/exonuclease/phosphatase family protein
FJOH_RS08120, 14430-15854 (+): CAZyme, GH30_3
FJOH_RS08125, 15866-18097 (+): CAZyme, GH3